Left side:
- 2 x N-(3-carboxypropanoyl)-N-hydroxycadaverine [N-(3-carboxypropanoyl)-N-hydroxycadaverine zwitterion]: CHEBI:229778; formula C9H18N2O4, charge 0; SMILES [NH3+]CCCCCN(O)C(=O)CCC(=O)[O-]
- ATP [ATP(4−)]: CHEBI:30616; formula C10H12N5O13P3, charge -4; SMILES Nc1ncnc2c1ncn2[C@@H]1O[C@H](COP(=O)([O-])OP(=O)([O-])OP(=O)([O-])[O-])[C@@H](O)[C@H]1O
Right side:
- bisucaberin B [bisucaberin B zwitterion]: CHEBI:229779; formula C18H34N4O7, charge 0; SMILES [NH3+]CCCCCN(O)C(=O)CCC(=O)NCCCCCN(O)C(=O)CCC(=O)[O-]
- AMP [adenosine 5'-monophosphate(2−)]: CHEBI:456215; formula C10H12N5O7P, charge -2; SMILES Nc1ncnc2c1ncn2[C@@H]1O[C@H](COP(=O)([O-])[O-])[C@@H](O)[C@H]1O
- diphosphate [diphosphate(3−)]: CHEBI:33019; formula HO7P2, charge -3; SMILES O=P([O-])([O-])OP(=O)([O-])O
- H(+) [hydron]: CHEBI:15378; formula H, charge 1; SMILES [H+]
Reaction SMILES (left to right): [NH3+]CCCCCN(O)C(=O)CCC(=O)[O-].[NH3+]CCCCCN(O)C(=O)CCC(=O)[O-].NC1=NC=NC2=C1N=CN2[C@@H]1O[C@H](COP(=O)([O-])OP(=O)([O-])OP(=O)([O-])[O-])[C@@H](O)[C@H]1O>>[NH3+]CCCCCN(O)C(=O)CCC(=O)NCCCCCN(O)C(=O)CCC(=O)[O-].NC1=NC=NC2=C1N=CN2[C@@H]1O[C@H](COP(=O)([O-])[O-])[C@@H](O)[C@H]1O.O=P([O-])([O-])OP(=O)([O-])O.[H+]
Status: approved, chemically balanced.

Enzymes curated in Swiss-Prot (1 proteins, 1 organisms):
- Aliivibrio salmonicida (strain LFI1238) (Vibrio salmonicida (strain LFI1238)): bibC, Bisucaberin biosynthesis protein C (B6EP94; physiological direction left-to-right; experimental; PMID:18956041)

Literature: PMID:18630910

These participants make up RHEA:79295: 2 N-(3-carboxypropanoyl)-N-hydroxycadaverine + ATP = bisucaberin B + AMP + diphosphate + H(+)
Cross-references: MetaCyc RXN-11014
Comment: RHEA:79295 part of RHEA:79291
